SynGO synapse annotation of Rab11a
GO-CAM causal activity model. Organism: Rattus norvegicus.
Rationale: Figure 6: When activity-dependent TMR-dextran uptake was assessed in these neurons, mCer-Rab11Q70L (constitutively active form) significantly increased the number of nerve terminals performing activity-dependent bulk endocytosis (ADBE) (Fig. 6C). In contrast, all of the other Rab mutants had no effect (Fig. 6C). Authors conclude; "We found that Rab11Q70L increased the number of nerve terminals performing ADBE. This effect was not due to increased SV exocytosis, since Rab11Q70L did not impact on this parameter. Rab11Q70L preferentially localizes to nerve terminals, as does endogenous Rab11 (SI Appendix, Fig. S13).". Experimental description: supplemental M&M: "Primary cultures of cerebellar granule neurons (CGNs) were prepared from the cerebella of 7 day old Sprague Dawley rat pups of both sexes as described" to disambiguate "Rab11"; table 1 reports Rab11a (P62494), the streetname of Rab11a is Rab11

Annotated activities:
1. activity of Rab11a [PMID 30301801]
   part of: synaptic vesicle endosomal processing (occurs in cerebellum) [PMID 30301801]

Gene products: Rab11a